Relations of Homo sapiens OPRD1 in Comparative Toxicogenomics Database, through Pathway Commons
This database curates links between chemicals and genes. Its gene-to-gene pairs are inferred by rule, often only because both genes are linked to the same chemical, so the cited papers may not show a direct effect.

OPRD1 changes the state of MAPK1 [PMID 21600884]; MAPK3 [PMID 21600884]; PPP1R1B [PMID 21600884].
OPRD1 has its expression controlled by ARL6IP5 [PMID 21600884].
OPRD1 has its state changed by ACHE [PMID 21600884, 30080993]; BCHE [PMID 21600884, 30080993]; CES2 [PMID 8930175, 21600884]; CYP2D6 [PMID 15625333, 16595712, 21241245, 21600884].
OPRD1 is affected by 17beta-estradiol [PMID 31614463]; 7-Hydroxymitragynine [PMID 27192616]; CGP 52608 [PMID 28238834]; DPDPE; Leu-enkephalin [PMID 26476280]; Resveratrol [PMID 23557933]; S-(1,2-dichlorovinyl)-L-cysteine [PMID 35811015]; acrylamide [PMID 37210002]; benzo[a]pyrene [PMID 27901495, 30157460]; bisphenol A [PMID 31601247]; buprenorphine [PMID 21866885]; dynorphin A [PMID 26476280]; endocannabinoid [PMID 30102254]; ethylparaben [PMID 37690743]; hydralazine [PMID 17183730]; lipopolysaccharide [PMID 35811015]; methylmercury chloride [PMID 37210002]; morphine [PMID 21600884]; paraquat [PMID 26498265]; rotenone [PMID 35919817, 37210002]; valproic acid [PMID 17183730, 29154799].
OPRD1 is in a complex with ARL6IP5; RORA.